RHEA:19037: soluble epoxide hydrolase

Enzyme classification: EC 3.3.2.10, soluble epoxide hydrolase
Equation: an epoxide + H2O = an ethanediol
Left side:
- an epoxide [epoxide]: CHEBI:32955; formula C2OR4, charge 0; SMILES [1*]C1([2*])OC1([3*])[4*]
- H2O [water]: CHEBI:15377; formula H2O, charge 0; SMILES O
Right side:
- an ethanediol [ethanediol derivative]: CHEBI:140594; formula C2H2O2R4, charge 0; SMILES *C(*)(O)C(*)(*)O
Reaction SMILES (left to right): [1*]C1([2*])OC1([3*])[4*].[H]O[H]>>*C(*)(O)C(*)(*)O
Status: approved, chemically balanced.
Gene Ontology function: GO:0004301 epoxide hydrolase activity
Cross-references: MetaCyc 3.3.2.10-RXN; KEGG R02822
General form of 19 reaction(s):
- 5,6alpha-epoxy-5alpha-cholestan-3beta-ol + H2O = 5alpha-cholestane-3beta,5,6beta-triol (RHEA:11964)
- 5,6beta-epoxy-5beta-cholestan-3beta-ol + H2O = 5alpha-cholestane-3beta,5,6beta-triol (RHEA:15113)
- (5Z,9E,14Z)-(8xi,11R,12S)-11,12-epoxy-8-hydroxyicosa-5,9,14-trienoate + H2O = (5Z,9E,14Z)-(8xi,11xi,12S)-8,11,12-trihydroxyicosa-5,9,14-trienoate (RHEA:16665)
- cis-stilbene oxide + H2O = (1R,2R)-hydrobenzoin (RHEA:23900)
- 9,10-epoxy-(12Z)-octadecenoate + H2O = 9,10-dihydroxy-(12Z)-octadecenoate (RHEA:44032)
- 12,13-epoxy-(9Z)-octadecenoate + H2O = 12,13-dihydroxy-(9Z)-octadecenoate (RHEA:44036)
- 14,15-epoxy-(5Z,8Z,11Z)-eicosatrienoate + H2O = 14,15-dihydroxy-(5Z,8Z,11Z)-eicosatrienoate (RHEA:44040)
- 11,12-epoxy-(5Z,8Z,14Z)-eicosatrienoate + H2O = 11,12-dihydroxy-(5Z,8Z,14Z)-eicosatrienoate (RHEA:44044)
- 8,9-epoxy-(5Z,11Z,14Z)-eicosatrienoate + H2O = 8,9-dihydroxy-(5Z,11Z,14Z)-eicosatrienoate (RHEA:44048)
- 9,10-epoxyoctadecanoate + H2O = 9,10-dihydroxyoctadecanoate (RHEA:45352)
- 1,2-epoxypropane + H2O = propane-1,2-diol (RHEA:56584)
- leukotriene A4 + H2O = (5S,6R)-dihydroxy-(7E,9E,11Z,14Z)-eicosatetraenoate (RHEA:80591)
- (S)-epichlorohydrin + H2O = (S)-3-chloro-1,2-propanediol (RHEA:80779)
- (R)-epichlorohydrin + H2O = (R)-3-chloro-1,2-propanediol (RHEA:80783)
- 1,2-epoxy-9-decene + H2O = dec-9-ene-1,2-diol (RHEA:80787)
- (R)-styrene oxide + H2O = (R)-styrene glycol (RHEA:80791)
- (S)-styrene oxide + H2O = (S)-styrene glycol (RHEA:80795)
- 3,4-epoxy-1-cyclohexene + H2O = cyclohex-3-ene-1,2-diol (RHEA:80799)
- (24S)-24,25-epoxycucurbitadienol + H2O = (24R)-24,25-dihydroxycucurbitadienol (RHEA:81855)

Enzymes curated in Swiss-Prot (56 proteins, 46 organisms):
- Acinetobacter sp. (strain RUH 2624): cif, CFTR inhibitory factor (P0DY66; physiological direction left-to-right; experimental; PMID:24474692)
- Bosea sp. (strain PAMC 26642): AXW83_17570, Epoxide hydrolase (A0A126P745; experimental; PMID:38423431)
- Caballeronia sordidicola (Burkholderia sordidicola): PAMC26510_32755, Epoxide hydrolase (A0A242M8J4; experimental; PMID:38423431)
- Caenorhabditis elegans: ceeh-1, Epoxide hydrolase 1 (G5EBI4; physiological direction left-to-right; experimental; PMID:18267101); ceeh-2, Epoxide hydrolase 2 (G5EDL5; experimental; PMID:18267101)
- Homo sapiens (Human): EPHX2, Bifunctional epoxide hydrolase 2 (P34913; experimental; PMID:12574510, PMID:12869654, PMID:22798687); EPHX3, Epoxide hydrolase 3 (Q9H6B9; physiological direction left-to-right; experimental; PMID:22798687)
- Mycobacterium tuberculosis (strain ATCC 25618 / H37Rv): ephB, Epoxide hydrolase B (I6YC03; by similarity); ephA, Epoxide hydrolase A (I6YGS0; by similarity); ephG, Epoxide hydrolase EphG (O33283; experimental; PMID:16051262); ephH, Epoxide hydrolase EphH (O53388; experimental; PMID:36777032)
- Pseudomonas aeruginosa (strain UCBPP-PA14): cif, CFTR inhibitory factor (A0A0H2ZD27; physiological direction left-to-right; experimental; PMID:17502391, PMID:18458065, PMID:20118260, PMID:21933119, PMID:26136396, PMID:26752215, PMID:27980032, PMID:28392259)
- Rattus norvegicus (Rat): Ephx2, Bifunctional epoxide hydrolase 2 (P80299; experimental; PMID:8626766)
- Saccharomyces cerevisiae (strain ATCC 204508 / S288c) (Baker's yeast): LAP2, Leucine aminopeptidase 2 (Q10740; experimental; PMID:21146536)
- Siraitia grosvenorii (Monk's fruit) (Momordica grosvenorii): EPH1, Epoxide hydrolase 1 (P0DO68; physiological direction left-to-right; experimental; PMID:27821754); EPH2, Epoxide hydrolase 2 (P0DO69; physiological direction left-to-right; experimental; PMID:27821754); EPH3, Epoxide hydrolase 3 (P0DO70; physiological direction left-to-right; experimental; PMID:27821754)
- Allostigmatella aurantiaca (strain DW4/3-1) (Stigmatella aurantiaca): STAUR_4299, Putative epoxide hydrolase (Q06816)
- Arabidopsis thaliana (Mouse-ear cress): LKHA4, Leucine aminopeptidase (Q9FY49; by similarity)
- Aspergillus clavatus (strain ATCC 1007 / CBS 513.65 / DSM 816 / NCTC 3887 / NRRL 1 / QM 1276 / 107): ACLA_079530, Leucine aminopeptidase 2 (A1CSI2; by similarity)
- Aspergillus fischeri (strain ATCC 1020 / DSM 3700 / CBS 544.65 / FGSC A1164 / JCM 1740 / NRRL 181 / WB 181) (Neosartorya fischeri): NFIA_083260, Leucine aminopeptidase 2 (A1DG68; by similarity)
- Aspergillus fumigatus (strain ATCC MYA-4609 / CBS 101355 / FGSC A1100 / Af293) (Neosartorya fumigata): AFUA_2G07520, Leucine aminopeptidase 2 (Q4X265; by similarity)
- Aspergillus nidulans (strain FGSC A4 / ATCC 38163 / CBS 112.46 / NRRL 194 / M139) (Emericella nidulans): AN5812, Leucine aminopeptidase 2 (Q5B0W8; by similarity)
- Aspergillus niger (strain ATCC MYA-4892 / CBS 513.88 / FGSC A1513): An05g00070, Leucine aminopeptidase 2 (A2QKF8; by similarity)
- Aspergillus oryzae (strain ATCC 42149 / RIB 40) (Yellow koji mold): AO090011000940, Leucine aminopeptidase 2 (Q2TZ99; by similarity)
- Aspergillus terreus (strain NIH 2624 / FGSC A1156): ATEG_06861, Leucine aminopeptidase 2 (Q0CFY9; by similarity)
- Candida albicans (strain SC5314 / ATCC MYA-2876) (Yeast): LKH1, Leucine aminopeptidase 2 (Q59NB8; by similarity)
- Candida glabrata (strain ATCC 2001 / BCRC 20586 / JCM 3761 / NBRC 0622 / NRRL Y-65 / CBS 138) (Yeast) (Nakaseomyces glabratus): CAGL0G01430g, Leucine aminopeptidase 2 (Q6FTM0; by similarity)
- Chaetomium globosum (strain ATCC 6205 / CBS 148.51 / DSM 1962 / NBRC 6347 / NRRL 1970) (Soil fungus): CHGG_07133, Leucine aminopeptidase 2 (Q2GY21; by similarity)
- Coccidioides immitis (strain RS) (Valley fever fungus): CIMG_05732, Leucine aminopeptidase 2 (Q1DVD1; by similarity)
- Corynebacterium sp. (strain C12): Soluble epoxide hydrolase (O52866)
- Debaryomyces hansenii (strain ATCC 36239 / CBS 767 / BCRC 21394 / JCM 1990 / NBRC 0083 / IGC 2968) (Yeast) (Torulaspora hansenii): DEHA2B14960g, Leucine aminopeptidase 2 (Q6BW21; by similarity)
- Dictyostelium discoideum (Social amoeba): lkhA, Leucine aminopeptidase (P52922; by similarity)
- Eremothecium gossypii (strain ATCC 10895 / CBS 109.51 / FGSC 9923 / NRRL Y-1056) (Yeast) (Ashbya gossypii): ADL233W, Leucine aminopeptidase 2 (Q75B10; by similarity)
- Histoplasma mississippiense (Darling's disease fungus): HCAG_07440, Leucine aminopeptidase 2 (A6RCT2; by similarity)
- Kluyveromyces lactis (strain ATCC 8585 / CBS 2359 / DSM 70799 / NBRC 1267 / NRRL Y-1140 / WM37) (Yeast) (Candida sphaerica): KLLA0F03883g, Leucine aminopeptidase 2 (Q6CLD3; by similarity)
- Lodderomyces elongisporus (strain ATCC 11503 / CBS 2605 / JCM 1781 / NBRC 1676 / NRRL YB-4239) (Yeast) (Saccharomyces elongisporus): LELG_00410, Leucine aminopeptidase 2 (A5DSS4; by similarity)
- Meyerozyma guilliermondii (strain ATCC 6260 / CBS 566 / DSM 6381 / JCM 1539 / NBRC 10279 / NRRL Y-324) (Yeast) (Candida guilliermondii): PGUG_02354, Leucine aminopeptidase 2-2 (A5DGF3; by similarity); PGUG_04447, Leucine aminopeptidase 2-1 (A5DME6; by similarity)
- Mus musculus (Mouse): Ephx2, Bifunctional epoxide hydrolase 2 (P34914; by similarity); Ephx3, Epoxide hydrolase 3 (Q3V1F8; physiological direction left-to-right; by similarity)
- Mycobacterium tuberculosis (strain CDC 1551 / Oshkosh): MT1988, Epoxide hydrolase B (P95276; curator inference; PMID:18585390)
- Neurospora crassa (strain ATCC 24698 / 74-OR23-1A / CBS 708.71 / DSM 1257 / FGSC 987): ara-1, Leucine aminopeptidase 2 (Q7S785; by similarity)
- Oryza sativa subsp. japonica (Rice): LKHA4, Leucine aminopeptidase (Q84TA3; by similarity)
- Parastagonospora nodorum (strain SN15 / ATCC MYA-4574 / FGSC 10173) (Glume blotch fungus) (Phaeosphaeria nodorum): SNOG_12761, Leucine aminopeptidase 2 (Q0U653; by similarity)
- Pseudomonas sp. (strain AD1): Epoxide hydrolase (P80048)
- Pyricularia oryzae (strain 70-15 / ATCC MYA-4617 / FGSC 8958) (Rice blast fungus) (Magnaporthe oryzae): MGG_09481, Leucine aminopeptidase 2 (A4QUC1; by similarity)
- Saccharomyces cerevisiae (strain YJM789) (Baker's yeast): SCY_4744, Leucine aminopeptidase 2 (A6ZS33; by similarity)
- Scheffersomyces stipitis (strain ATCC 58785 / CBS 6054 / NBRC 10063 / NRRL Y-11545) (Yeast) (Pichia stipitis): LTA4, Leucine aminopeptidase 2-2 (A3LQI7; by similarity); LKA4, Leucine aminopeptidase 2-1 (A3LRX6; by similarity)
- Schizosaccharomyces pombe (strain 972 / ATCC 24843) (Fission yeast): lap2, Leucine aminopeptidase 2 (O94544; by similarity)
- Sclerotinia sclerotiorum (strain ATCC 18683 / 1980 / Ss-1) (White mold) (Whetzelinia sclerotiorum): SS1G_05513, Leucine aminopeptidase 2 (A7EJL9; by similarity)
- Sus scrofa (Pig): EPHX2, Bifunctional epoxide hydrolase 2 (Q6Q2C2; by similarity)
- Vanderwaltozyma polyspora (strain ATCC 22028 / DSM 70294 / BCRC 21397 / CBS 2163 / NBRC 10782 / NRRL Y-8283 / UCD 57-17) (Kluyveromyces polysporus): Kpol_1039p41, Leucine aminopeptidase 2 (A7THG7; by similarity)
- Xenopus tropicalis (Western clawed frog) (Silurana tropicalis): ephx3, Epoxide hydrolase 3 (Q0IIS3; physiological direction left-to-right; by similarity)
- Yarrowia lipolytica (strain CLIB 122 / E 150) (Yeast) (Candida lipolytica): YALI0F00396g, Leucine aminopeptidase 2 (Q6C3E5; by similarity)

Literature: PMID:11090543, PMID:12574510, PMID:11154734, PMID:7840649, PMID:15748653, PMID:3009453, PMID:8626766, PMID:12574508, PMID:16051262, PMID:15822179, PMID:22798687, PMID:4584115, PMID:21146536, PMID:27821754, PMID:18267101
